Reactions of EC class 6.1.2 outside named pathways (BKMS-react)

1. carbamoyl phosphate + ATP + H2O = diphosphate + O-carbamoyladenylate + phosphate
   enzyme: nebramycin 5' synthase (EC 6.1.2.2)
   note: natural substrates
   ids: MetaCyc RXN-14552; BRENDA BR50755
2. O-carbamoyladenylate + tobramycin = AMP + nebramycin 5'
   enzyme: nebramycin 5' synthase (EC 6.1.2.2)
   note: natural substrates
   ids: MetaCyc RXN-13168; BRENDA BR50756
3. O-carbamoyladenylate + kanamycin A = AMP + 6''-O-carbamoylkanamycin A
   enzyme: nebramycin 5' synthase (EC 6.1.2.2)
   note: natural substrates
   ids: MetaCyc RXN-13167; BRENDA BR50757
4. tobramycin + carbamoyl phosphate + ATP + H2O = nebramycin 5' + AMP + diphosphate + phosphate
   enzyme: nebramycin 5' synthase (EC 6.1.2.2)
   note: natural substrates
   ids: MetaCyc RXN-15284; BRENDA BR51037
5. kanamycin A + carbamoyl phosphate + ATP + H2O = 6''-O-carbamoylkanamycin A + AMP + diphosphate + phosphate
   enzyme: nebramycin 5' synthase (EC 6.1.2.2)
   note: natural substrates
   ids: MetaCyc RXN-15285; BRENDA BR51040
6. Kanamycin B + Carbamoyl phosphate + ATP + H2O <=> Nebramycin factor 4 + AMP + Diphosphate + Orthophosphate
   enzyme: nebramycin 5' synthase (EC 6.1.2.2)
   note: natural substrates
   ids: MetaCyc RXN-15287